L-Alanine + 2-Oxo-glutaric acid = Pyruvic acid + L-Glutamic acid ( Glycolysis and Gluconeogenesis )
Source: INOH, through Pathway Commons. Organism: Homo sapiens.
Genes (2): GPT, GPT2
Small molecules (4): 2-Oxo-glutaric acid; L-alanine; L-glutamic acid; Pyruvic acid
Pathway Commons derived these pairs by rule from the database's reactions. Any PMIDs belong to those reactions, and may not test the pair. Where INOH names a whole class, such as kinases, every member is listed, tested or not.

Network:
- Each of Pyruvic acid, 2-Oxo-glutaric acid, L-glutamic acid is consumed under control of GPT, GPT2.
- L-alanine is consumed under control of GPT, GPT2 [PMID 11863375].
- Each of Pyruvic acid, L-glutamic acid is used to produce 2-Oxo-glutaric acid, L-alanine.
- Each of 2-Oxo-glutaric acid, L-alanine is used to produce L-glutamic acid, Pyruvic acid.
- Each of GPT, GPT2 controls production of 2-Oxo-glutaric acid, L-glutamic acid, Pyruvic acid; L-alanine [PMID 11863375].
- Pyruvic acid reacts with L-glutamic acid.
- 2-Oxo-glutaric acid reacts with L-alanine.